MNXR129846: reaction in the MetaNetX namespace

Reaction: L-lysine (MNXM1364268) + L-tyrosine (MNXM76) = Lys-Tyr (MNXM1371089) + H(+) (MNXM1) + H2O (WATER)
Mass and charge balanced.
Compounds:
- L-lysine (MNXM1364268; chebi:32551), C6H15N2O2, charge 1, SMILES [NH3+]CCCC[C@H]([NH3+])C(=O)[O-]
- L-tyrosine (MNXM76; chebi:58315), C9H11NO3, charge 0, SMILES [NH3+][C@@H](CC1=CC=C(O)C=C1)C(=O)[O-]
- Lys-Tyr (MNXM1371089; sabiorkM:25538), C15H23N3O4, charge 0, SMILES NCCCCC(N)C(O)=NC(CC1=CC=C(O)C=C1)C(=O)O
- H(+) (MNXM1; mnx:PROTON), H, charge 1, SMILES [H+]
- H2O (WATER; mnx:WATER), H2O, charge 0, SMILES [H]O[H]
EC numbers: 3.4.13

The same reaction in each source database:
- SABIO-RK 10579: H2O + Lys-Tyr = Tyrosine + Lysine
